Reaction: alpha-Kdo-(2->4)-alpha-Kdo-(2->6)-[4-P-L-Ara4N]-lipid A (MNXM10669) + di-trans,poly-cis-Undecaprenyl phosphate (MNXM1372531) = Undecaprenyl phosphate alpha-L-Ara4N (MNXM1365324) + 6 H(+) (MNXM1) + alpha-Kdo-(2->4)-alpha-Kdo-(2->6)-lipid A (E. coli) (MNXM730505)
Mass and charge balanced.
Compounds:
- alpha-Kdo-(2->4)-alpha-Kdo-(2->6)-[4-P-L-Ara4N]-lipid A (MNXM10669; keggC:C19890), C115H211N3O42P2, charge 0, SMILES CCCCCCCCCCCCCC(=O)O[C@H](CCCCCCCCCCC)CC(=O)O[C@@H]1[C@@H](NC(=O)C[C@@H](CCCCCCCCCCC)OC(=O)CCCCCCCCCCC)[C@H](OC[C@H]2O[C@H](OP(=O)(O)O)[C@H](NC(=O)C[C@H](O)CCCCCCCCCCC)[C@@H](OC(=O)C[C@H](O)CCCCCCCCCCC)[C@@H]2O)O[C@H](CO[C@]2(C(=O)O)C[C@@H](O[C@]3(C(=O)O)C[C@@H](O)[C@@H](O)[C@@H]([C@H](O)CO)O3)[C@@H](O)[C@@H]([C@H](O)CO)O2)[C@H]1OP(=O)(O)O[C@H]1OC[C@H](N)[C@H](O)[C@H]1O
- di-trans,poly-cis-Undecaprenyl phosphate (MNXM1372531; keggC:C17556), C55H91O4P, charge 0, SMILES CC(C)=CCC/C(C)=C/CC/C(C)=C/CC/C(C)=C\CC/C(C)=C\CC/C(C)=C\CC/C(C)=C\CC/C(C)=C\CC/C(C)=C\CC/C(C)=C\CC/C(C)=C\COP(=O)(O)O
- Undecaprenyl phosphate alpha-L-Ara4N (MNXM1365324; keggC:C16157), C60H100NO7P, charge 0, SMILES CC(C)=CCC/C(C)=C/CC/C(C)=C/CC/C(C)=C\CC/C(C)=C\CC/C(C)=C\CC/C(C)=C\CC/C(C)=C\CC/C(C)=C\CC/C(C)=C\CC/C(C)=C\COP(=O)(O)O[C@@H]1OC[C@H](N)[C@H](O)[C@H]1O
- H(+) (MNXM1; mnx:PROTON), H, charge 1, SMILES [H+]
- alpha-Kdo-(2->4)-alpha-Kdo-(2->6)-lipid A (E. coli) (MNXM730505; chebi:58540), C110H196N2O39P2, charge -6, SMILES CCCCCCCCCCCCCC(=O)O[C@H](CCCCCCCCCCC)CC(=O)O[C@@H]1[C@@H](NC(=O)C[C@@H](CCCCCCCCCCC)OC(=O)CCCCCCCCCCC)[C@H](OC[C@H]2O[C@H](OP(=O)([O-])[O-])[C@H](NC(=O)C[C@H](O)CCCCCCCCCCC)[C@@H](OC(=O)C[C@H](O)CCCCCCCCCCC)[C@@H]2O)O[C@H](CO[C@]2(C(=O)[O-])C[C@@H](O[C@]3(C(=O)[O-])C[C@@H](O)[C@@H](O)[C@@H]([C@H](O)CO)O3)[C@@H](O)[C@@H]([C@H](O)CO)O2)[C@H]1OP(=O)([O-])[O-]

The same reaction in each source database:
- KEGG: KDO2-lipid A + Undecaprenyl phosphate alpha-L-Ara4N <=> alpha-Kdo-(2->4)-alpha-Kdo-(2->6)-[4-P-L-Ara4N]-lipid A + di-trans,poly-cis-Undecaprenyl phosphate

Names: 4-amino-4-deoxy-alpha-L-arabinopyranosyl ditrans,octacis-undecaprenyl phosphate:KDO2-lipid A 4-amino-4-deoxy-alpha-L-arabinopyranosyltransferase; lipid IVA 4-amino-4-deoxy-L-arabinosyltransferase
EC numbers: 2.4.2.43 (lipid IVA 4-amino-4-deoxy-L-arabinosyltransferase)
Source identifiers: KEGG R09781
MetaNetX MNXR196280
